Vasopressins
Canis lupus familiaris, Comparative Toxicogenomics Database, MeSH D014667

Interactions in context:
- INS protein promotes the reaction [Sodium results in increased abundance of Vasopressins] (PMID 1324617)

Effects on cell and tissue processes:
- Vasopressins results in increased vasoconstriction, in Leg, Skin, Blood Vessels (PMID 6627607)
- Vasopressins results in increased vasoconstriction, in Nose, Arteries (PMID 8025181)
